(Gal)2 (GalNAc)2 (Glc)1 (GlcNAc)1 (Neu5Ac)1 (Cer)1
KEGG glycan G04609

[Properties]
  Mass: 1387.3 (Cer)
  Composition: (Gal)2 (GalNAc)2 (Glc)1 (GlcNAc)1 (Neu5Ac)1 (Cer)1

[Cross-references]
  CCSD
  GlyTouCan: G02038LQ
  JCGGDB: JCGG-STR000604

[References]
  DeGasperi R et al. Isolation and characterization of gangliosides with hybrid neolacto-ganglio-type sugar chains. J Biol Chem 262:17149-55 (1987) PMID:3680292
